Functional role of PI(4,5)P2-producing PIP5KG that regulates the Hippo–YAP signaling pathway by mediating a functional complex with Merlin and LATS1 in the plasma membrane, and via an interplay with Hsc70
PIP5Kγ Mediates PI(4,5)P2/Merlin/LATS1 Signaling Activation and Interplays with Hsc70 in Hippo–YAP Pathway Regulation. Duong Duy Thai Le, et al. Int J Mol Sci. 2023 Oct;24(19):14786. PMC10572892, F10

Proposed model for functional role of PI(4,5)P2-producing PIP5Kγ that regulates the Hippo–YAP signaling pathway by mediating a functional complex with Merlin and LATS1 in the plasma membrane, and via an interplay with Hsc70.

Possible Homo sapiens genes, matched automatically to the figure's text: SERPINA4, HSPA8, YAP1, LATS1, TEAD1, TEAD2, TEAD3, TEAD4, CCN2, CCN1, ANKRD1
